Curated chemical-gene interactions, Comparative Toxicogenomics Database
Organism: Homo sapiens

The compound results in increased expression of protein:
- BECN1, MTOR, SQSTM1, ULK1 (PMID 29518472)

The compound results in decreased phosphorylation of protein:
- MAPK1, MAPK3 (PMID 19751709)
- FOXO3 (PMID 20840854)

The compound results in increased cleavage of protein:
- MAP1LC3B (PMID 29518472)

The compound results in increased phosphorylation of protein:
- MDM2 (PMID 19751709)

The compound analog results in increased activity of protein:
- NR1I3 (PMID 26231822)

The compound results in increased activity of protein:
- NR1I3 (PMID 26231822)

The compound metabolite results in decreased expression of mRNA:
- TERT (PMID 27146145)

The compound metabolite results in decreased expression of protein:
- TERT (PMID 27146145)

Interactions in context:
- the compound inhibits the reaction [Dihydrotestosterone results in increased activity of AR protein] (PMID 21357386)
- the compound inhibits the reaction [Metribolone results in increased activity of AR protein] (PMID 18324785)
- [aroclor 1260 co-treated with Chlorodiphenyl (54% Chlorine) co-treated with the compound co-treated with 2,4,2',4'-tetrachlorobiphenyl co-treated with 3,4,5,3',4'-pentachlorobiphenyl co-treated with 3,4,3',4'-tetrachlorobiphenyl] inhibits the reaction [Dihydrotestosterone results in increased expression of AR mRNA] (PMID 21295777)
- 3-methyladenine inhibits the reaction [the compound results in increased expression of BECN1 protein] (PMID 29518472)
- Sirolimus promotes the reaction [the compound results in increased expression of BECN1 protein] (PMID 29518472)
- CYP2A6 protein results in increased hydroxylation of the compound (PMID 39136732)
- the compound inhibits the reaction [Benzo(a)pyrene results in increased phosphorylation of FOXO3 protein] (PMID 20840854)
- [the compound co-treated with gamma-Aminobutyric Acid] binds to and results in increased activity of [GABRA1 protein binds to GABRB2 protein binds to GABRG2 protein] (PMID 20819908)
- the compound inhibits the reaction [2,4,2',4'-tetrachlorobiphenyl binds to and results in increased activity of [GABRA1 protein binds to GABRB2 protein binds to GABRG2 protein]] (PMID 20819908)
- 3-methyladenine inhibits the reaction [the compound results in increased cleavage of MAP1LC3B protein] (PMID 29518472)
- Sirolimus promotes the reaction [the compound results in increased cleavage of MAP1LC3B protein] (PMID 29518472)
- the compound inhibits the reaction [Benzo(a)pyrene results in increased phosphorylation of MAPK1 protein] (PMID 20840854)
- the compound inhibits the reaction [Benzo(a)pyrene results in increased phosphorylation of MAPK3 protein] (PMID 20840854)
- the compound inhibits the reaction [Benzo(a)pyrene results in increased phosphorylation of MDM2 protein] (PMID 20840854)
- 3-methyladenine inhibits the reaction [the compound results in increased expression of MTOR protein] (PMID 29518472)
- Sirolimus inhibits the reaction [the compound results in increased expression of MTOR protein] (PMID 29518472)
- the compound inhibits the reaction [Budesonide results in increased activity of NR3C1 protein] (PMID 21782008)
- the compound promotes the reaction [Benzo(a)pyrene results in increased phosphorylation of and results in decreased activity of RAF1 protein] (PMID 20840854)
- 3-methyladenine inhibits the reaction [the compound results in increased expression of SQSTM1 protein] (PMID 29518472)
- Sirolimus promotes the reaction [the compound results in increased expression of SQSTM1 protein] (PMID 29518472)
- the compound metabolite inhibits the reaction [Tetanus Toxoid results in increased expression of TERT mRNA] (PMID 27146145)
- the compound inhibits the reaction [Etoposide results in increased expression of TP53 protein] (PMID 19751709)
- the compound promotes the reaction [Benzo(a)pyrene results in increased phosphorylation of and results in increased expression of TP53 protein] (PMID 20840854)
- 3-methyladenine inhibits the reaction [the compound results in increased expression of ULK1 protein] (PMID 29518472)
- Sirolimus promotes the reaction [the compound results in increased expression of ULK1 protein] (PMID 29518472)

Effects on cell and tissue processes:
- the compound metabolite inhibits the reaction [Tetanus Toxoid results in increased cell population proliferation], in Blood (PMID 27146145)
- the compound affects developmental growth, in Fetus (PMID 25095280)
- the compound affects head development, in Fetus (PMID 25095280)
- the compound results in increased negative regulation of autophagosome maturation, in Hepatocytes, Cell Line (PMID 29518472)
- [the compound results in increased negative regulation of autophagosome maturation] which results in decreased degradation of SQSTM1 protein, in Hepatocytes, Cell Line (PMID 29518472)
- 3-methyladenine inhibits the reaction [the compound results in increased negative regulation of autophagosome maturation], in Hepatocytes, Cell Line (PMID 29518472)
- 3-methyladenine inhibits the reaction [[the compound results in increased negative regulation of autophagosome maturation] which results in decreased degradation of SQSTM1 protein], in Hepatocytes, Cell Line (PMID 29518472)
- Sirolimus promotes the reaction [the compound results in increased negative regulation of autophagosome maturation], in Hepatocytes, Cell Line (PMID 29518472)
- Sirolimus promotes the reaction [[the compound results in increased negative regulation of autophagosome maturation] which results in decreased degradation of SQSTM1 protein], in Hepatocytes, Cell Line (PMID 29518472)
- the compound results in increased negative regulation of cell population proliferation, in Hepatocytes, Cell Line (PMID 29518472)
- 3-methyladenine inhibits the reaction [the compound results in increased negative regulation of cell population proliferation], in Hepatocytes, Cell Line (PMID 29518472)
- Sirolimus promotes the reaction [the compound results in increased negative regulation of cell population proliferation], in Hepatocytes, Cell Line (PMID 29518472)
- the compound results in increased positive regulation of apoptotic process, in Hepatocytes, Cell Line (PMID 29518472)
- 3-methyladenine inhibits the reaction [the compound results in increased positive regulation of apoptotic process], in Hepatocytes, Cell Line (PMID 29518472)
- Sirolimus promotes the reaction [the compound results in increased positive regulation of apoptotic process], in Hepatocytes, Cell Line (PMID 29518472)
- the compound results in increased positive regulation of autophagosome assembly, in Hepatocytes, Cell Line (PMID 29518472)
- 3-methyladenine inhibits the reaction [the compound results in increased positive regulation of autophagosome assembly], in Hepatocytes, Cell Line (PMID 29518472)
- Sirolimus promotes the reaction [the compound results in increased positive regulation of autophagosome assembly], in Hepatocytes, Cell Line (PMID 29518472)
- the compound results in increased positive regulation of cell death, in Liver, Hepatocytes (PMID 29684222)
- [[Polychlorinated Biphenyls results in increased abundance of the compound] which results in increased expression of KRT18 protein] which results in increased positive regulation of cell death, in Liver, Hepatocytes (PMID 29684222)
- the compound results in increased positive regulation of reactive oxygen species biosynthetic process, in Hepatocytes, Cell Line (PMID 29518472)
- Sirolimus promotes the reaction [the compound results in increased positive regulation of reactive oxygen species biosynthetic process], in Hepatocytes, Cell Line (PMID 29518472)
- the compound results in increased positive regulation of superoxide dismutase activity, in Hepatocytes, Cell Line (PMID 29518472)
- Sirolimus inhibits the reaction [the compound results in increased positive regulation of superoxide dismutase activity], in Hepatocytes, Cell Line (PMID 29518472)
- the compound results in increased production of molecular mediator of immune response, in Blood (PMID 18995849)

Compound: 2,4,4'-trichlorobiphenyl (MeSH C081766)
